Candidate Homo sapiens genes, from OCR of the figure and alias matching: CTNNB1, MTOR, PPARA

Caption: Wnt/β-catenin-c-Myc-miR-17∼92 axis. In cystic kidney cells, β-catenin escapes from degradation in the “Wnt signal-on” state. Free cytoplasmic β-catenin translocates to the nucleus and activates the transcription of target genes including c-Myc. c-Myc protein translocates into the nucleus and binds to the promoter of the microRNA-17∼92 (miR-17∼92) cluster, leading to its transcription. In the cytoplasm, mature miR-17 binds to messenger RNA of peroxisome proliferator-activated receptor-α (Pparα), a factor known to regulate the expression of key metabolic genes, which in turn causes reduced Pparα expression and then restrains mitochondrial oxidative phosphorylation (OXPHOS) metabolism. Mammalian target of rapamycin (mTOR) activity is modulated by a number of positive and negative regulators, such as the recruiting of Akt through active phosphoinositide 3-kinase (PI3K), which inhibits tuberous sclerosis complex (TSC)1/TSC2, thus subsequently removing the inhibitory effect of TSC complex on mTOR and eventually activating mTOR. mTOR initiates its influence on many downstream proteins, including p70S6K and 4EBP1, resulting in cell growth. Treatment with RGLS4326 (a novel oligonucleotide designed to inhibit miR-17) remodels the gene expression pattern and is associated with upregulation of mitochondrial metabolism and suppression of the mTOR pathway because Pparα is released from repression and expression of mTOR, phosphorylated forms of p70S6K, and 4EBP1 is decreased. These ultimately contribute to impaired cyst growth.
Paper: MicroRNAs and Polycystic Kidney Disease. Dantong Li, et al. Kidney Med. 2020 Nov-Dec;2(6):762-770. PMC7729224, F3
Pathway figure: Wnt/Beta-catenin-c-Myc-miR-17∼92 axis
